Organism: Canis lupus familiaris
Source: CORUM 5.0

Subunits:
PALS1
PARD3
PRKCI
YWHAZ

Complex: MPP5-PARD3-PRKCI-YWHAZ complex